Pathway: C5-Branched dibasic acid metabolism
KEGG reference pathway map00660
Class: Metabolism > Carbohydrate metabolism

Isoleucine biosynthesis, pyruvate => 2-oxobutanoate (module M00535)
1) Pyruvate => (R)-2-Methylmalate. Reaction R07399: Acetyl-CoA + Pyruvate + H2O <=> (R)-2-Methylmalate + CoA [EC 2.3.3.21]. Catalysed by (R)-citramalate synthase (cimA, K09011).
2) (R)-2-Methylmalate <=> 2-Methylmaleate. Reaction R03896: (R)-2-Methylmalate <=> 2-Methylmaleate + H2O [EC 4.2.1.35]. Catalysed by 3-isopropylmalate/(R)-2-methylmalate dehydratase large subunit (leuC, IPMI-L, K01703); 3-isopropylmalate/(R)-2-methylmalate dehydratase small subunit (leuD, IPMI-S, K01704). Genes: Arabidopsis IIL1, AT2G43090; E. coli leuC, leuD.
3) 2-Methylmaleate <=> D-erythro-3-Methylmalate. Reaction R03898: 2-Methylmaleate + H2O <=> D-erythro-3-Methylmalate [EC 4.2.1.35]. Catalysed by 3-isopropylmalate/(R)-2-methylmalate dehydratase large subunit (leuC, IPMI-L, K01703); 3-isopropylmalate/(R)-2-methylmalate dehydratase small subunit (leuD, IPMI-S, K01704). Genes: Arabidopsis IIL1, AT2G43090; E. coli leuC, leuD.
4) D-erythro-3-Methylmalate <=> 2-Oxobutanoate. Reaction R00994: 2-Oxobutanoate + CO2 + NADH + H+ <=> D-erythro-3-Methylmalate + NAD+ [EC 1.1.1.85]. Catalysed by 3-isopropylmalate dehydrogenase (leuB, IMDH, K00052). Genes: budding yeast LEU2; Arabidopsis IMD3, IMD2; E. coli leuB.

Further reactions
  Pyruvate => Parapyruvate. Reaction R00008: Parapyruvate <=> 2 Pyruvate [EC 4.1.3.17]. Catalysed by 4-hydroxy-4-methyl-2-oxoglutarate aldolase (ligK, galC, K10218).
  Parapyruvate => (R)-2-Methylmalate. Reaction R03995: (R)-2-Methylmalate + CO2 <=> Parapyruvate + H2O.
  Parapyruvate <=> 4-Methylene-2-oxoglutarate. Reaction R05078: Parapyruvate <=> 4-Methylene-2-oxoglutarate + H2O [EC 4.2.1.-].
  4-Methylene-2-oxoglutarate <=> 4-Methylene-L-glutamate. Reaction R02713: 4-Methylene-L-glutamate <=> 4-Methylene-2-oxoglutarate.
  4-Methylene-L-glutamate <=> 4-Methylene-L-glutamine. Reaction R02711: ATP + 4-Methylene-L-glutamate + Ammonia <=> AMP + Diphosphate + 4-Methylene-L-glutamine [EC 6.3.1.7]. Enzyme: 4-methyleneglutamate---ammonia ligase.
  4-Methylene-L-glutamine <=> 4-Methylene-L-glutamate. Reaction R02712: 4-Methylene-L-glutamine + H2O <=> 4-Methylene-L-glutamate + Ammonia [EC 3.5.1.67]. Enzyme: 4-methyleneglutaminase.
  4-Methylene-2-oxoglutarate <=> 4-Methyl-L-glutamate. Reaction R05079: 4-Methylene-2-oxoglutarate + Ammonia <=> 4-Methyl-L-glutamate + H2O.
  Pyruvate => (S)-2-Acetolactate. Reaction R00226: (S)-2-Acetolactate + CO2 <=> 2 Pyruvate [EC 2.2.1.6]. Catalysed by acetolactate synthase I/II/III large subunit (ilvB, ilvG, K01652); acetolactate synthase I/III small subunit (ilvH, ilvN, K01653); acetolactate synthase II small subunit (ilvM, K11258). Genes: budding yeast ILV2, ILV6; Arabidopsis CSR1, AT2G31810, VAT1; E. coli ilvI, ilvB, ilvH, ilvN, ilvM.
  (S)-2-Acetolactate => (R)-Acetoin. Reaction R02948: (S)-2-Acetolactate <=> (R)-Acetoin + CO2 [EC 4.1.1.5]. Catalysed by acetolactate decarboxylase (alsD, budA, K01575).
  (R)-Acetoin => Acetyl-CoA. Reaction R13177: (R)-Acetoin + CoA + NAD+ <=> Acetaldehyde + Acetyl-CoA + NADH + H+ [EC 2.3.1.190]. Enzyme: acetoin dehydrogenase system.
  2-Oxobutanoate => Propanoyl phosphate. Reaction R00993: 2-Oxobutanoate + Orthophosphate + Oxygen <=> Propanoyl phosphate + CO2 + Hydrogen peroxide [EC 1.2.3.-].
  Reaction R00262: L-threo-3-Methylaspartate <=> L-Glutamate [EC 5.4.99.1]. Catalysed by methylaspartate mutase sigma subunit (glmS, mutS, K01846); methylaspartate mutase epsilon subunit (glmE, mutE, K19268).
  (S)-2-Methylmalate => Pyruvate + Acetate. Reaction R00325: (S)-2-Methylmalate <=> Acetate + Pyruvate [EC 4.1.3.22]. Enzyme: citramalate lyase.
  Propanoyl-CoA + Glyoxylate => 2-Hydroxyglutarate. Reaction R00932: 2-Hydroxyglutarate + CoA <=> Propanoyl-CoA + H2O + Glyoxylate [EC 2.3.3.11]. Enzyme: 4.1.3.10 Transferred to.
  Reaction R00934: Propanoyl-CoA + Glyoxylate <=> L-erythro-3-Methylmalyl-CoA [EC 4.1.3.24]. Catalysed by malyl-CoA/(S)-citramalyl-CoA lyase (mcl, K08691); beta-methylmalyl-CoA/(S)-malyl-CoA lyase (mcl, K19281).
  L-erythro-3-Methylmalyl-CoA <=> 2-Methylfumaryl-CoA. Reaction R05076: L-erythro-3-Methylmalyl-CoA <=> 2-Methylfumaryl-CoA + H2O [EC 4.2.1.148]. Catalysed by 2-methylfumaryl-CoA hydratase (mch, mcd, K14449).
  2-Methylfumaryl-CoA => Mesaconate. Reaction R03695: Mesaconate + CoA <=> 2-Methylfumaryl-CoA + H2O.
  Reaction R02244: trans-Aconitate <=> cis-Aconitate [EC 5.3.3.7]. Catalysed by aconitate Delta-isomerase (ADI1, K22002); aconitate Delta-isomerase (ais, K22003).
  cis-Aconitate => Itaconate. Reaction R02243: cis-Aconitate <=> Itaconate + CO2 [EC 4.1.1.6]. Catalysed by aconitate decarboxylase (IRG1, K17724). Genes: human ACOD1.
  Itaconate <=> Itaconyl-CoA. Reaction R02404: ATP + Itaconate + CoA <=> ADP + Orthophosphate + Itaconyl-CoA [EC 6.2.1.5]. Catalysed by succinyl-CoA synthetase alpha subunit (sucD, K01902); succinyl-CoA synthetase beta subunit (sucC, K01903). Genes: E. coli sucD, sucC.
  Itaconyl-CoA <=> Itaconate. Reaction R02407: Succinyl-CoA + Itaconate <=> Succinate + Itaconyl-CoA [EC 2.8.3.-]. Catalysed by itaconate CoA-transferase (ict-Y, K18288); itaconate CoA-transferase (ict-P, K18289).
  Reaction R11750: Itaconate <=> 2-Hydroxyparaconate. Catalysed by itaconate hydroxylase (CYP3, K22005).
  (S)-2-Methylmalate <=> (3S)-Citramalyl-CoA. Reaction R03153: Acetyl-CoA + (S)-2-Methylmalate <=> Acetate + (3S)-Citramalyl-CoA [EC 2.8.3.11]. Enzyme: citramalate CoA-transferase.
  (3S)-Citramalyl-CoA <=> Pyruvate. Reaction R00237: (3S)-Citramalyl-CoA <=> Acetyl-CoA + Pyruvate [EC 4.1.3.25]. Catalysed by malyl-CoA/(S)-citramalyl-CoA lyase (mcl, K08691); (S)-citramalyl-CoA lyase (K18292); (S)-citramalyl-CoA lyase (CLYBL, K11390). Genes: human CLYBL.
  (3S)-Citramalyl-CoA <=> Itaconyl-CoA. Reaction R02491: (3S)-Citramalyl-CoA <=> Itaconyl-CoA + H2O [EC 4.2.1.56]. Catalysed by itaconyl-CoA hydratase (ich-Y, K18290); itaconyl-CoA hydratase / mesaconyl-C4 CoA hydratase (ich-P, K18291).
  (S)-2-Methylmalate <=> (3S)-Citramalyl-CoA. Reaction R03154: Succinyl-CoA + (S)-2-Methylmalate <=> Succinate + (3S)-Citramalyl-CoA [EC 2.8.3.22]. Catalysed by succinyl-CoA:(S)-malate CoA-transferase subunit A (smtA1, K14471); succinyl-CoA:(S)-malate CoA-transferase subunit B (smtB, K14472); itaconate CoA-transferase (ict-P, K18289).
  (S)-2-Methylmalate <=> Mesaconate. Reaction R03693: (S)-2-Methylmalate <=> Mesaconate + H2O [EC 4.2.1.34]. Enzyme: (S)-2-methylmalate dehydratase.
  L-threo-3-Methylmalate <=> Mesaconate. Reaction R03694: Mesaconate + H2O <=> L-threo-3-Methylmalate.
  L-threo-3-Methylaspartate => Mesaconate. Reaction R03696: L-threo-3-Methylaspartate <=> Mesaconate + Ammonia [EC 4.3.1.2]. Catalysed by methylaspartate ammonia-lyase (mal, K04835).
  D-threo-3-Methylmalate <=> 2-Methylmaleate. Reaction R03897: 2-Methylmaleate + H2O <=> D-threo-3-Methylmalate.
  L-threo-3-Methylaspartate + 2-Oxoglutarate => Methyloxaloacetate. Reaction R04269: L-threo-3-Methylaspartate + 2-Oxoglutarate <=> Methyloxaloacetate + L-Glutamate.
  Methyloxaloacetate => 2-Oxobutanoate. Reaction R00995: Methyloxaloacetate <=> 2-Oxobutanoate + CO2 [EC 4.1.1.112]. Enzyme: oxaloacetate decarboxylase.
  4-Hydroxy-4-methylglutamate <=> Parapyruvate. Reaction R05077: Parapyruvate + Ammonia <=> 4-Hydroxy-4-methylglutamate + H2O.
  trans-Aconitate => Itaconate. Reaction R11749: trans-Aconitate <=> Itaconate + CO2 [EC 4.1.1.113]. Catalysed by trans-aconitate decarboxylase (TAD1, K22004).

Modules
  Isoleucine biosynthesis, pyruvate => 2-oxobutanoate (M00535)

Related pathways
  Glycolysis / Gluconeogenesis (map00010)
  Citrate cycle (TCA cycle) (map00020)
  Alanine, aspartate and glutamate metabolism (map00250)
  Valine, leucine and isoleucine biosynthesis (map00290)
  Pyruvate metabolism (map00620)
  Propanoate metabolism (map00640)
  Nicotinate and nicotinamide metabolism (map00760)
